Organism: Sulfolobus acidocaldarius (strain ATCC 33909 / DSM 639 / JCM 8929 / NBRC 15157 / NCIMB 11770)

Sub-pathway: 5-aminolevulinate from L-glutamyl-tRNA(Glu)
Step 1 of 2: Glutamyl-tRNA reductase, gene hemA (Saci_0777), UniProt Q4JAM9, EC 1.2.1.70
  (S)-4-amino-5-oxopentanoate + tRNA(Glu) + NADP(+) = L-glutamyl-tRNA(Glu) + NADPH + H(+) [RHEA:12344]
  Function: Catalyzes the NADPH-dependent reduction of glutamyl-tRNA(Glu) to glutamate 1-semialdehyde (GSA).
  Evidence for the pathway: by sequence model
Step 2 of 2: Glutamate-1-semialdehyde 2,1-aminomutase, gene hemL (Saci_0779), UniProt Q4JAM7, EC 5.4.3.8
  (S)-4-amino-5-oxopentanoate = 5-aminolevulinate [RHEA:14265]
  Cofactors: pyridoxal 5'-phosphate
  Location: Cytoplasm
  Evidence for the pathway: by sequence model

Pathway: protoporphyrin-IX biosynthesis (porphyrin-containing compound metabolism) in Sulfolobus acidocaldarius (strain ATCC 33909 / DSM 639 / JCM 8929 / NBRC 15157 / NCIMB 11770).
